Organism: Homo sapiens
Source: CORUM
Cell line: HEK293
Purification: coimmunoprecipitation; cross-linking study
Reference: PMID 11526230

Subunits (1):
- SLC6A3 (solute carrier family 6 member 3): Sodium-dependent dopamine transporter; 2 copies

Complex: SLC6A3 homodimer
The dopamine transporter (DAT) is responsible for the re-uptake of dopamine released into the synaptic cleft, and thus it represents the major mechanism for the termination of dopaminergic neurotransmission.
Functions: dopamine:sodium symporter activity; neurotransmitter transport; monoamine transport; dopamine transport
Drugs: Cocaine, bupropion and modafinil inhibit activity of SLC6A3 homodimer (PMID: 11526230).
